Curated chemical-gene interactions, Comparative Toxicogenomics Database
Organism: Sus

Interactions in context:
- [CYP27A1 protein results in increased hydroxylation of Cholesterol] which results in increased chemical synthesis of the compound (PMID 8443234)

Compound: 25-hydroxycholesterol (MeSH C007997)
